# CDP-glycerol:4-O-[(2R)-1-glycerophospho]-N-acetyl-beta-D-mannosaminyl-(1->4)-N-acetyl-alpha-D-glucosaminyl-diphospho-ditrans,octacis-undecaprenol glycerophosphotransferase
KEGG reaction R11612

[Equation]
CDP-glycerol + 4-O-[(2R)-1-Glycerophospho]-N-acetyl-beta-D-mannosaminyl-(1->4)-N-acetyl-alpha-D-glucosaminyl-diphospho-ditrans,octacis-undecaprenol <=> CMP + 4-O-Di[(2R)-1-glycerophospho]-N-acetyl-beta-D-mannosaminyl-(1->4)-N-acetyl-alpha-D-glucosaminyl-diphospho-ditrans,octacis-undecaprenol

[Compounds]
- CMP (C00055, C9H14N3O8P)
- CDP-glycerol (C00513, C12H21N3O13P2)
- 4-O-[(2R)-1-Glycerophospho]-N-acetyl-beta-D-mannosaminyl-(1->4)-N-acetyl-alpha-D-glucosaminyl-diphospho-ditrans,octacis-undecaprenol (C21464, C74H125N2O22P3)
- 4-O-Di[(2R)-1-glycerophospho]-N-acetyl-beta-D-mannosaminyl-(1->4)-N-acetyl-alpha-D-glucosaminyl-diphospho-ditrans,octacis-undecaprenol (C21502, C77H132N2O27P4)

[Enzymes]
- teichoic acid glycerol-phosphate transferase (EC 2.7.8.45)

[Orthologs]
- teichoic acid glycerol-phosphate transferase (tarF, K21591)

[Comment]
- Same as: R12868

[Cross-references]
- RHEA: 50883

[References]
- Brown S et al. A revised pathway proposed for Staphylococcus aureus wall teichoic acid biosynthesis based on in vitro reconstitution of the intracellular steps. Chem Biol 15:12-21 (2008) PMID:18215769
